# CTP:phosphonoformate cytidylyltransferase
KEGG reaction R08867

Equation:
Phosphonoformate + CTP <=> Phosphonoformyl-CMP + Diphosphate

Compounds:
Diphosphate (C00013, H4P2O7)
CTP (C00063, C9H16N3O14P3)
Phosphonoformate (C06456, CH3O5P)
Phosphonoformyl-CMP (C17945, C10H15N3O12P2)

Substrate-product pairs:
Phosphonoformate / Phosphonoformyl-CMP (RC00002)

Pathways:
Phosphonate and phosphinate metabolism (map00440)
Biosynthesis of secondary metabolites (map01110)

Enzymes:
phosphonoformate cytidylyltransferase (EC 2.7.7.93)

Orthologs:
phosphonoformate cytidylyltransferase (phpF, K12908)

Comment:
cytidylyltransferase

Cross-references:
RHEA: 49431
